Left side:
- hexacosanoyl-CoA [hexacosanoyl-CoA(4−)]: CHEBI:64868; formula C47H82N7O17P3S, charge -4; SMILES CCCCCCCCCCCCCCCCCCCCCCCCCC(=O)SCCNC(=O)CCNC(=O)[C@H](O)C(C)(C)COP(=O)([O-])OP(=O)([O-])OC[C@H]1O[C@@H](n2cnc3c(N)ncnc32)[C@H](O)[C@@H]1OP(=O)([O-])[O-]
- (4R)-hydroxysphinganine [phytosphingosine(1+)]: CHEBI:64124; formula C18H40NO3, charge 1; SMILES CCCCCCCCCCCCCC[C@@H](O)[C@@H](O)[C@@H]([NH3+])CO
Right side:
- N-hexacosanoyl-(4R)-hydroxysphinganine [N-hexacosanoylphytosphingosine]: CHEBI:52980; formula C44H89NO4, charge 0; SMILES CCCCCCCCCCCCCCCCCCCCCCCCCC(=O)N[C@@H](CO)[C@H](O)[C@H](O)CCCCCCCCCCCCCC
- CoA [coenzyme A(4−)]: CHEBI:57287; formula C21H32N7O16P3S, charge -4; SMILES CC(C)(COP(=O)([O-])OP(=O)([O-])OC[C@H]1O[C@@H](n2cnc3c(N)ncnc32)[C@H](O)[C@@H]1OP(=O)([O-])[O-])[C@@H](O)C(=O)NCCC(=O)NCCS
- H(+) [hydron]: CHEBI:15378; formula H, charge 1; SMILES [H+]
Reaction SMILES (left to right): CCCCCCCCCCCCCCCCCCCCCCCCCC(=O)SCCNC(=O)CCNC(=O)[C@H](O)C(C)(C)COP(=O)([O-])OP(=O)([O-])OC[C@H]1O[C@@H](N2C=NC3=C2N=CN=C3N)[C@H](O)[C@@H]1OP(=O)([O-])[O-].CCCCCCCCCCCCCC[C@@H](O)[C@@H](O)[C@@H]([NH3+])CO>>CCCCCCCCCCCCCCCCCCCCCCCCCC(=O)N[C@@H](CO)[C@H](O)[C@H](O)CCCCCCCCCCCCCC.CC(C)(COP(=O)([O-])OP(=O)([O-])OC[C@H]1O[C@@H](N2C=NC3=C2N=CN=C3N)[C@H](O)[C@@H]1OP(=O)([O-])[O-])[C@@H](O)C(=O)NCCC(=O)NCCS.[H+]
Status: approved, chemically balanced.

Enzymes curated in Swiss-Prot (2 proteins, 1 organisms):
- Arabidopsis thaliana (Mouse-ear cress): LOH3, Ceramide synthase 1 LOH3 (Q6NQI8; physiological direction left-to-right; experimental; PMID:21666002, PMID:21883234, PMID:26635357); LOH1, Ceramide synthase LOH1 (Q9LDF2; physiological direction left-to-right; experimental; PMID:21666002, PMID:21883234, PMID:26635357)

Literature: PMID:11387200, PMID:26635357

These participants make up RHEA:33339: hexacosanoyl-CoA + (4R)-hydroxysphinganine = N-hexacosanoyl-(4R)-hydroxysphinganine + CoA + H(+)
Specific form of: (4R)-hydroxysphinganine + a fatty acyl-CoA = an N-acyl-(4R)-4-hydroxysphinganine + CoA + H(+) (RHEA:35651); a very long-chain fatty acyl-CoA + a sphingoid base = an N-(very-long-chain fatty acyl)-sphingoid base + CoA + H(+) (RHEA:61480)
